A KEGG ortholog group

[Diseases]
- Deafness, autosomal recessive (H00605)
- Bilateral sudden sensorineural hearing loss (H01705)

[Functional classification]
- KEGG Orthology (KO) > Brite Hierarchies > Protein families: metabolism > Peptidases and inhibitors
- Peptidases and inhibitors > Serine peptidases > Family S1: chymotrypsin family

This ortholog is transmembrane protease serine 3.
KEGG ortholog K09634
Symbol: TMPRSS3
EC: 3.4.21.-

[Genes in model organisms]
- Homo sapiens (human): TMPRSS3
- Mus musculus (house mouse): Tmprss3
- Rattus norvegicus (rat): Tmprss3
- Danio rerio (zebrafish): tmprss3a, tmprss3b

[References]
- Guipponi M et al. The transmembrane serine protease (TMPRSS3) mutated in deafness DFNB8/10 activates the epithelial sodium channel (ENaC) in vitro. Hum Mol Genet 11:2829-36 (2002) doi:10.1093/hmg/11.23.2829
